N-Cyclopropylmelamine degradation pathway (EAWAG Biocatalysis/Biodegradation Database)

N-cyclopropylmelamine (also known as cyromazine), a triazine compound, is an insect growth regulator (IGR) insecticide that is effective against Drosophila melanogaster. Trizine-based compounds are among the most commonly used herbicides and insecticides in the United States and can be a pollutant of runoff water.
Pseudomonas sp. A degrades N-cyclopropylmelamine by deaminating the two amino groups, followed by deamination of the N-cyclopropyl group, to form cyanuric acid (Cook et al., 1984).
Organisms known to start this pathway: Pseudomonas sp. A.

Reactions in order from the starting compound:
1. N-cyclopropylmelamine deaminase (EC 3.5.4.-): Cyromazine (Nc1nc(N)nc(NC2CC2)n1) + H2O => N-Cyclopropylammeline (Nc1nc(O)nc(NC2CC2)n1) + NH3; rule bt0330: 1-halo or 1-pseudohalo-s-Triazine to 1-hydroxy-s-Triazine; reference: Cook AM, Grossenbacher H, Hutter R. Biochem J (1984) 222(2): 315-20.
2. N-cyclopropylammeline deaminase (EC 3.5.4.-): N-Cyclopropylammeline (Nc1nc(O)nc(NC2CC2)n1) + H2O => N-Cyclopropylammelide (Oc1nc(O)nc(NC2CC2)n1) + NH3; rule bt0330: 1-halo or 1-pseudohalo-s-Triazine to 1-hydroxy-s-Triazine; reference: Cook AM, Grossenbacher H, Hutter R. Biochem J (1984) 222(2): 315-20.
3. N-cyclopropylammelide alkylamino hydrolase (EC 3.5.4.-): N-Cyclopropylammelide (Oc1nc(O)nc(NC2CC2)n1) + H2O => Cyanuric acid (Oc1nc(O)nc(O)n1) + Cyclopropylamine (NC1CC1); rule bt0061: N-aliphatic-hydroxy-s-Triazine to hydroxy-s-Triazine; reference: Cook AM, Grossenbacher H, Hutter R. Biochem J (1984) 222(2): 315-20.

Text map:
           N-Cyclopropylmelamine
              Pseudomonas sp. A
                     |
                     |
                     | N-cyclopropylmelamine
                     | deaminase
                     |
                     v
           N-Cyclopropylammeline
                     |
                     |
                     | N-cyclopropylammeline
                     | deaminase
                     |
                     v
           N-Cyclopropylammelide
                     |
                     |
                     | N-cyclopropylammelide
                     | alkylamino hydrolase
                     |
                     v
               Cyanuric acid
                     |
                     |
                     |
                     |
                     v
                   to the
           Cyanuric acid pathway